Cilostazol Action Pathway
Source: PathBank, through Pathway Commons. Organism: Homo sapiens.
Genes (4): CYP2C19, CYP3A4, CYP3A5, PDE4D
Small molecules (3): 3',5'-cyclic AMP; adenosine 5'-monophosphate; cilostazol
These relations were computed from reaction records, so a cited paper may support only one of the underlying steps.

Relations between its molecules:
- 3',5'-cyclic AMP is consumed under control of PDE4D.
- cilostazol is consumed under control of CYP2C19, CYP3A4, CYP3A5.
- 3',5'-cyclic AMP is used to produce adenosine 5'-monophosphate.
- PDE4D controls production of adenosine 5'-monophosphate [PMID 8884271, 9210593, 9419816, 10725373, 10872825, 10906126 and 13 more].